Organism: Saccharomyces cerevisiae S288C
EC: 1.14.13.72

## Function
Catalyzes the first step in the removal of the two C-4 methyl groups of 4,4-dimethylzymosterol.

## Reactions catalysed
4,4-Dimethyl-5a-cholesta-8,24-dien-3-b-ol + Hydrogen Ion + Oxygen + NADPH => 4a-Methylzymosterol + Water + NADP
4,4-Dimethyl-5a-cholesta-8,24-dien-3-b-ol + Hydrogen Ion + Oxygen + NADPH => 4α-hydroxymethyl-4β-methyl-5α-cholesta-8,24-dien-3β-ol + NADP + Water
4α-hydroxymethyl-4β-methyl-5α-cholesta-8,24-dien-3β-ol + Hydrogen Ion + Oxygen + NADPH =>  4α-formyl-4β-methyl-5α-cholesta-8,24-dien-3β-ol + Water + NADP
 4α-formyl-4β-methyl-5α-cholesta-8,24-dien-3β-ol + Oxygen + NADPH =>  4β-methyl-4α-carboxy-cholesta-8,24-dien-3β-ol + Water + NADP
4a-Methylzymosterol + Hydrogen Ion + Oxygen + NADPH => Water + NADP + 4α-hydroxymethyl-5α-cholesta-8,24-dien-3β-ol
4α-hydroxymethyl-5α-cholesta-8,24-dien-3β-ol + Hydrogen Ion + Oxygen + NADPH => 4α-formyl-5α-cholesta-8,24-dien-3β-ol + Water + NADP
4α-formyl-5α-cholesta-8,24-dien-3β-ol + Oxygen + NADPH =>  4α-carboxy-5α-cholesta-8,24-dien-3β-ol + Water + NADP

Enzyme or complex: C-4 sterol methyl oxidase (Methylsterol monooxygenase, ERG25, UniProt P53045)